Hagh (MGI:MGI:95745)
Organism: Mus musculus
Type: Gene Ontology causal activity model

Annotated activities:
- Hagh has hydroxyacylglutathione hydrolase activity [PMID 1914521]
- Hagh has hydroxyacylglutathione hydrolase activity; occurs in astrocyte [PMID 22171037]
- Hagh acts causally upstream of or within glutathione biosynthetic process [PMID 1914521]
- Hagh acts causally upstream of or within methylglyoxal catabolic process [PMID 1914521]
- Hagh acts causally upstream of or within methylglyoxal catabolic process (occurs in astrocyte) [PMID 22171037]
Other statements:
- Hagh (located in mitochondrion) [PMID 18614015]